Pathway figure: Multifaceted Roles of cAMP Signaling in the Repair Process of Spinal Cord Injury and Related Combination Treatments
Paper: Multifaceted Roles of cAMP Signaling in the Repair Process of Spinal Cord Injury and Related Combination Treatments. Gang Zhou, et al. Front Mol Neurosci. 2022;15:808510. PMC8904388, F1
Text mining of the figure suggests these Homo sapiens genes: RHO, EBP, ARG1, SLPI

Caption: Downstream effectors and signaling pathways of neuronal cAMP. PKA, Epac, and CNG channels are the main downstream effectors of cAMP. The PKA holoenzyme has two regulatory (R) subunits and two catalytic (C) subunits. Each R subunit includes two cAMP-binding sites in the carboxy terminus. The C subunits are globular proteins that are responsible for ATP binding and peptide catalysis. When cAMP occupies the binding sites, the R subunits change their conformation and reduce the affinity with the C subunits. The PKA holoenzyme then dissociates into four subunits, and the disaggregated C subunits phosphorylate substrate proteins, such as the transcription factor cyclic AMP response element-binding protein (CREB). pCREB recruits CBP/P300, which has histone acetyltransferase (HAT) activity and facilitates gene transcription. In neurons, several downstream genes are involved in axonal regrowth, including arginase I (Arg I), secretory leukocyte protease inhibitor (SLPI), interleukin-6 (IL-6), and metallothionein I/II. Unlike PKA, which is a tetramer, Epac is a monomer in which the regulatory region sterically hinders the catalytic site to maintain an auto-inhibitory mode. The binding of cAMP induces a conformational change and promotes the removal of the regulatory lobe from the catalytic lobe, which exposes the GEF domain and allows the binding of Rap1. After binding Epac, Rap1 releases GDP to bind GTP and activates signaling cascades such as B-Raf-MEK-ERK and PI3K-Akt/PKB pathways. Activated PKA and Epac share similar downstream signaling pathways, including phosphorylating CREB and inhibiting the Rho-ROCK pathway. The tetrameric CNG channels anchored on the cell membrane are usually closed but undergo conformational changes after binding cAMP, leading to ion influx and biological reactions.
